Reaction: Oligosaccharides = KERATAN-6-SULFATE + H2O
Not balanced or not checked.

The same reaction in each source database:
- ModelSEED: H2O + KERATAN-6-SULFATE = Oligosaccharides

Names: keratanase; 3.2.1.103-RXN.c; endo-beta-galactosidase; keratan sulfate endogalactosidase; keratan-sulfate 1,4-beta-D-galactanohydrolase; keratan-sulfate 4-beta-D-galactanohydrolase; keratan-sulfate endo-1,4-beta-galactosidase
EC numbers: 3.2.1.103 (keratan-sulfate endo-1,4-beta-galactosidase)
Source identifiers: ModelSEED rxn17895
MetaNetX MNXR174310
